Biosynthesis of frontalamide B, frontalamide A in Streptomyces sp. SPB78

Organism: Streptomyces sp. SPB78 (NCBI taxon 591157)
Biosynthetic class: NRPS, Type I (thioesterases ftdB (Type I)); PKS, Iterative type I
Locus: GG657742.1, positions 4892742-4909316. Evidence linking the locus to the compound: Knock-out studies
Annotation: completeness partial, quality questionable.

Compounds
- frontalamide B: C29H36N2O6, 508.2573 Da; SMILES C[C@H]1[C@H](C[C@H]2[C@@H]1[C@H]3[C@H](C2)[C@H]4C/C=C\C(=O)NCCC(C5C(=O)C(=C(/C=C/[C@@H]4CC3=O)O)C(=O)N5)O)C=C; bioactivity: antifungal; database ids pubchem:101515038
- frontalamide A: C29H36N2O7, 524.2523 Da; SMILES C[C@H]1[C@H](C[C@H]2[C@@]1([C@H]3[C@H](C2)[C@H]4C/C=C\C(=O)NCCC(C5C(=O)C(=C(/C=C/[C@@H]4CC3=O)O)C(=O)N5)O)O)C=C; bioactivity: antifungal

The ftdB gene is present in three parts, and must be merged. A new paper includes the publication of a fragment that closed a genome sequencing gap within FtdB. Locus tags and protein ID comprising FtdB from N-C terminus: SSLG_04251, protein_id=ADJ54381.1,SSLG_04252. This is why there are two loci listed, which is technically incorrect. Only one locus but in GenBank as the sum of two accession numbers.

Genes, in cluster order
- ftdA (SSLG_04250, EFL02192.1; 314 aa, + strand): frontalamide hydroxylase. role: tailoring (shown by knock-out; activity assay)
- ftdB (SSLG_04251, EFL02193.1; 2818 aa, + strand): amino acid adenylation domain-containing protein. role: scaffold biosynthesis (shown by knock-out; activity assay); domain order PKS_KS(Hybrid-KS) - PKS_AT - PKS_DH - PKS_KR - PKS_PP - Condensation_LCL - AMP-binding
- SSLG_04252 (EFL02194.1; 48 aa, + strand): predicted protein
- SSLG_04253 (EFL02195.1; 571 aa, + strand): FAD dependent oxidoreductase. predicted role: biosynthetic, additional
- SSLG_04254 (EFL02196.1; 576 aa, + strand): FAD dependent oxidoreductase. predicted role: biosynthetic, additional
- SSLG_04255 (EFL02197.1; 351 aa, + strand): leukotriene B4 12-hydroxydehydrogenase/15-oxo-prostaglandin 13-reductase. predicted role: biosynthetic, additional; domain order PKS_ER
- SSLG_04256 (EFL02198.1; 393 aa, + strand): cytochrome P450 hydroxylase. predicted role: biosynthetic, additional; domains p450

Assembly line
Module 1 on ftdB (NRPS type1): condensation - adenylation selecting ornithine [Structure-based inference]
Module 12 on ftdB (PKS modular): ketosynthase - acyltransferase - ketoreductase - dehydratase. iterative

Operon: SSLG_04256, SSLG_04255, ftdA, ftdB, SSLG_04254, SSLG_04253

References: PMID 20547882